Selenocysteinyl-tRNA(Sec) biosynthesis in Rhizobium rhizogenes (strain K84 / ATCC BAA-868) (Agrobacterium radiobacter)

Class: Aminoacyl-tRNA biosynthesis

Sub-pathway: L-seryl-tRNA(Sec) from L-serine and tRNA(Sec)
Step 1 of 1: Serine--tRNA ligase, gene serS (Arad_2130), UniProt B9JEH1, EC 6.1.1.11
  tRNA(Ser) + L-serine + ATP = L-seryl-tRNA(Ser) + AMP + diphosphate + H(+) [RHEA:12292]
  tRNA(Sec) + L-serine + ATP = L-seryl-tRNA(Sec) + AMP + diphosphate + H(+) [RHEA:42580]
  Location: Cytoplasm
  Function: Catalyzes the attachment of serine to tRNA(Ser). Is also able to aminoacylate tRNA(Sec) with serine, to form the misacylated tRNA L-seryl-tRNA(Sec), which will be further converted into selenocysteinyl-tRNA(Sec).
  Evidence for the pathway: by sequence model
